Reaction: NADH + H(+) + 3-oxo-(6Z,9Z,12Z,15Z,18Z)-tetracosapentaenoyl-CoA = (3R)-hydroxy-(6Z,9Z,12Z,15Z,18Z)-tetracosapentaenoyl-CoA + NAD(+)
Mass and charge balanced.
Compounds:
- NADH (MNXM10; chebi:57945), C21H27N7O14P2, charge -2, SMILES NC(=O)C1=CN([C@@H]2O[C@H](COP(=O)([O-])OP(=O)([O-])OC[C@H]3O[C@@H](N4C=NC5=C4N=CN=C5N)[C@H](O)[C@@H]3O)[C@@H](O)[C@H]2O)C=CC1
- H(+) (MNXM1; mnx:PROTON), H, charge 1, SMILES [H+]
- 3-oxo-(6Z,9Z,12Z,15Z,18Z)-tetracosapentaenoyl-CoA (MNXM739237; chebi:76367), C45H66N7O18P3S, charge -4, SMILES CCCCC/C=C\C/C=C\C/C=C\C/C=C\C/C=C\CCC(=O)CC(=O)SCCNC(=O)CCNC(=O)[C@H](O)C(C)(C)COP(=O)([O-])OP(=O)([O-])OC[C@H]1O[C@@H](N2C=NC3=C2N=CN=C3N)[C@H](O)[C@@H]1OP(=O)([O-])[O-]
- (3R)-hydroxy-(6Z,9Z,12Z,15Z,18Z)-tetracosapentaenoyl-CoA (MNXM730603; chebi:233764), C45H68N7O18P3S, charge -4, SMILES CCCCC/C=C\C/C=C\C/C=C\C/C=C\C/C=C\CC[C@@H](O)CC(=O)SCCNC(=O)CCNC(=O)[C@H](O)C(C)(C)COP(=O)([O-])OP(=O)([O-])OC[C@H]1O[C@@H](N2C=NC3=C2N=CN=C3N)[C@H](O)[C@@H]1OP(=O)([O-])[O-]
- NAD(+) (MNXM8; chebi:57540), C21H26N7O14P2, charge -1, SMILES NC(=O)C1=CC=C[N+]([C@@H]2O[C@H](COP(=O)([O-])OP(=O)([O-])OC[C@H]3O[C@@H](N4C=NC5=C4N=CN=C5N)[C@H](O)[C@@H]3O)[C@@H](O)[C@H]2O)=C1

The same reaction in each source database:
- KEGG: (3R,6Z,9Z,12Z,15Z,18Z)-3-Hydroxytetracosapentaenoyl-CoA + NAD+ <=> (6Z,9Z,12Z,15Z,18Z)-3-Oxotetracosapentaenoyl-CoA + NADH + H+

Names: (3R,6Z,9Z,12Z,15Z,18Z)-3-hydroxytetracosapentaenoyl-CoA:NAD+ oxidoreductase
EC numbers: 1.1.1.-
Source identifiers: KEGG R07952
MetaNetX MNXR150117
